Organism: Homo sapiens
Source: OmniPath, functional category of intercellular communication
Parent category: cell adhesion

Members (2):
PTPRM, PTPRT

Category: receptor tyrosine phosphatase